Patterns of TSC1/2 role in kidney disease (by Figdraw)
The role and mechanism of TSC in kidney diseases: a literature review. Qiulin Luo, et al. BMC Nephrol. 2025;26(NA). PMC12210502, F1

Patterns of TSC1/2 role in kidney disease (by Figdraw). The deletion of TSC1/2 in the kidney results in a range of renal disease responses. TSC1/2 deletion results in the activation of the mTORC1 signaling pathway, which subsequently induces insulin resistance, increases the secretion of growth-promoting factors, and enhances the activity of TFE3 and TFEB. Concurrently, increased MITF expression promotes cell growth, invasion, and migration, consequently accelerating the progression of DKD, PKD, RCC, and RAML. In the context of AKI and CKD, the early stages of IRI are characterized by TSC1 deletion-induced macrophage polarization toward the M1 phenotype, which in turn leads to increased renal dysfunction. Conversely, in the repair stage of IRI, TSC1 deletion reduced macrophage polarization toward M2, thereby attenuating renal fibrosis. Additionally, the mTORC1-JNK signaling pathway, mitochondrial homeostasis, and glycolysis play a role in the occurrence and development of AKI and CKD. DKD: Diabetic kidney disease; PKD: Polycystic kidney disease; RCC: Renal cell carcinoma; RAML: Renal angiomyolipomas; AKI: Acute kidney injury; CKD: Chronic kidney disease; MITF: Microphthalmia transcription factor; TSC1/TSC2-|-: TSC1/TSC2 deletion; Fnip1/PKD1-|-; Fnip1/PKD1 deletion; Foxi1/TSC1 dKO: Foxi1/TSC1 double knockout; CAII/TSC1 dKO: CAII/TSC1 double knockout

Automatic matches of the figure's words to Homo sapiens gene names (unchecked): PKD1, FNIP1, TSC2, TFE3, TFEB, MITF, MDM2, RHEB, FOXI1
